Organism: Rattus norvegicus
Source: PhosphoSitePlus disease-associated sites

Proteins with increased modification (3):
- Gria1 (glutamate ionotropic receptor AMPA type subunit 1): S836-p increased; PMID 14687884
- Gabbr2 (gamma-aminobutyric acid type B receptor subunit 2): S783-p increased; PMID 17224405
- Camk2a (calcium/calmodulin-dependent protein kinase II alpha): T286-p increased; PMID 14687884

Disease: ischemia
